AMP biosynthesis via de novo pathway in Limosilactobacillus reuteri (strain DSM 20016) (Lactobacillus reuteri)

Class: Purine metabolism

Sub-pathway: AMP from IMP
Step 1 of 2: Adenylosuccinate synthetase, gene purA (Lreu_0069), UniProt A5VHM0, EC 6.3.4.4
  IMP + L-aspartate + GTP = N(6)-(1,2-dicarboxyethyl)-AMP + GDP + phosphate + 2 H(+) [RHEA:15753]
  Cofactors: Mg(2+)
  Location: Cytoplasm
  Function: Plays an important role in the de novo pathway of purine nucleotide biosynthesis. Catalyzes the first committed step in the biosynthesis of AMP from IMP.
  Evidence for the pathway: by sequence model
